# Chloriridovirus DNA-directed RNA polymerase II subunit E
KEGG ortholog K26651

## Functional classification
KEGG Orthology (KO) > Not Included in Pathway or Brite > Unclassified: genetic information processing > Viral proteins
